Relations of Homo sapiens RAB43 in Comparative Toxicogenomics Database, through Pathway Commons
Pathway Commons computed the links between genes from records about chemicals. Many just mean that two genes share a chemical or a treatment in the cited papers.

RAB43 is affected by 17beta-estradiol [PMID 18556351]; CGP 52608 [PMID 28238834]; N(alpha)-methyl-L-tryptophan [PMID 31054353]; acrolein [PMID 32699268]; acrylamide [PMID 32763439]; aflatoxin B1 [PMID 21641981]; all-trans-retinoic acid [PMID 23724009]; alpha-pinene [PMID 32699268]; benzo[a]pyrene [PMID 27901495, 32234424]; bis(2-ethylhexyl) phthalate [PMID 31163220]; bisphenol A [PMID 30903817, 33376534]; cisplatin [PMID 27392435]; methotrexate [PMID 24449571]; nickel sulfate [PMID 22714537]; ozone [PMID 32699268, 35430440]; permethrin [PMID 37047231]; silicon dioxide [PMID 25895662]; sodium arsenite [PMID 22714537, 29361514]; urethane [PMID 28818685]; valproic acid [PMID 29154799]; volatile organic compound [PMID 32699268].
RAB43 is in a complex with RORA.